Food Protein-Derived Antioxidant Peptides: Molecular Mechanism, Stability and Bioavailability
Food Protein-Derived Antioxidant Peptides: Molecular Mechanism, Stability and Bioavailability. Yongsheng Zhu, et al. Biomolecules. 2022 Nov;12(11):1622. PMC9687809, F2

Schematic showing the regulatory mechanism of the Keap1-Nrf2-ARE pathway. Under normal physiological conditions, the Keap1 dimer binds to two binding motifs, called DLG and ETGE, in a specific domain of Nrf2, allowing Nrf2 to be sequestered in the cell membrane and maintained at low levels by Keap1-dependent ubiquitination and proteasomal degradation. Under oxidative stress, such as the presence of reactive oxygen species (ROS), the conformation of Keap1 changes, resulting in the release of Nrf2 from Keap1-directed degradation, which translocates in the nucleus and forms a dimer in sMAF. The polymer formed leads to the induction of ARE-dependent genes such as Sod, Cat, Gpx, and Gcl. These gene products subsequently exert cytoprotection against ROS. Ub, ubiquitin.
